PITHD1 (Homo sapiens): relations recorded in Comparative Toxicogenomics Database
Pathway Commons computed the links between genes from records about chemicals. Many just mean that two genes share a chemical or a treatment in the cited papers.

PITHD1 has its expression controlled by FGF2 [PMID 37664457].
PITHD1 has its state changed by ABCB1 [PMID 25728017, 28903495]; ALAD [PMID 16341691, 19515364, 20510440, 28903495, 30025905, 30081045]; ALDH2 [PMID 28212632, 28903495]; BACH1 [PMID 28903495, 36096218]; GCLM [PMID 25728017, 28903495]; GSTT1 [PMID 25728017, 28903495]; HECTD4 [PMID 28212632, 28903495]; MT2A [PMID 22005883, 28903495]; MYL2 [PMID 28212632, 28903495]; OGA; SLC11A2 [PMID 25483413, 28903495]; SLC4A7 [PMID 17687451, 28903495]; STIM1 [PMID 24953315, 28903495]; TRPC1 [PMID 24953315, 28903495]; VDR [PMID 19515364, 20692022, 23433214, 28903495].
PITHD1 is affected by Arsenic [PMID 25304211]; Licochalcone B [PMID 33647349]; Silver [PMID 26014281]; Zinc deficiency [PMID 18593933]; aristolochic acid A [PMID 33212167]; bisphenol A [PMID 37567409]; bisphenol F [PMID 31601247]; cisplatin [PMID 27392435]; cobalt dichloride [PMID 19320972]; copper(II) sulfate [PMID 19549813]; cyclosporin A [PMID 25562108, 27989131]; enzyme inhibitor [PMID 23301498]; fulvestrant [PMID 31601247]; lead(0) [PMID 28903495]; methyl methanesulfonate [PMID 23649840]; ozone [PMID 35430440]; paracetamol [PMID 21420995, 22230336, 26690555, 33387578]; quercetin [PMID 21632981]; trichostatin A [PMID 28542535]; urethane [PMID 28818685]; valproic acid [PMID 25979313, 29154799].